Left side:
- curcumin: CHEBI:3962; formula C21H20O6, charge 0; SMILES COc1cc(/C=C/C(=O)CC(=O)/C=C/c2ccc(O)c(OC)c2)ccc1O
- ATP [ATP(4−)]: CHEBI:30616; formula C10H12N5O13P3, charge -4; SMILES Nc1ncnc2c1ncn2[C@@H]1O[C@H](COP(=O)([O-])OP(=O)([O-])OP(=O)([O-])[O-])[C@@H](O)[C@H]1O
- H2O [water]: CHEBI:15377; formula H2O, charge 0; SMILES O
Right side:
- curcumin 8-O-phosphate [curcumin 8-O-phosphate(2−)]: CHEBI:747539; formula C21H19O9P, charge -2
- AMP [adenosine 5'-monophosphate(2−)]: CHEBI:456215; formula C10H12N5O7P, charge -2; SMILES Nc1ncnc2c1ncn2[C@@H]1O[C@H](COP(=O)([O-])[O-])[C@@H](O)[C@H]1O
- phosphate [hydrogenphosphate]: CHEBI:43474; formula HO4P, charge -2; SMILES O=P([O-])([O-])O
- 2 x H(+) [hydron]: CHEBI:15378; formula H, charge 1; SMILES [H+]
Status: approved, chemically balanced.

These participants make up RHEA:88019: curcumin + ATP + H2O = curcumin 8-O-phosphate + AMP + phosphate + 2 H(+)
Comment: Published in: Hsu, C., Tsai, H.Y., Chen, S.D., Chang, C.F. and Su, N.W. Molecular insights into a promiscuous dikinase catalyzing monophosphorylation of structurally diverse natural polyphenols. ACS Catalysis 15 (2025) 13179–13191. DOI:10.1021/acscatal.5c03147
